Caption: The biosynthetic pathway of essential amino acids completed by Arsenophonus sp. and P. maidis. The KEGG pathway analysis was conducted, and EC numbers are shown above. The EC numbers in red font within red boxes represent enzymes that were found in the P. maidis transcriptome; those in blue font within blue boxes represent enzymes that were found in the Pm Arsenophonus genome; and those in blue font within red boxes indicate enzymes that were found in both. Essential amino acids are shown in solid green circles
Paper: The Genome of Arsenophonus sp. and Its Potential Contribution in the Corn Planthopper, Peregrinus maidis. Yu-Hui Wang, et al. Insects. 2024 Feb;15(2). PMC10889269, F4
Pathway figure: Biosynthetic pathway of essential amino acids completed by Arsenophonus sp
